Letrozole (JAN/USP/INN)
KEGG drug D00964
Also called: Femara (TN)

[Properties]
- Formula: C17H11N5
- Exact mass: 285.1014
- Mol weight: 285.30

[Efficacy]
- Antineoplastic, Estrogen biosynthesis inhibitor

[Diseases]
- Breast cancer, postmenopausal (HR positive)

[Targets]
- CYP19A1 (ARO)

[Pathways of the targets]
- Steroid hormone biosynthesis (hsa00140)

[Metabolism]
- Enzyme: CYP3A4, CYP2A6

[Interactions]
- CYP inhibition: CYP2A6

[Class]
- Antineoplastic
- DG01596  Aromatase inhibitor
- DG01524  Triazole antineoplastic
- Metabolizing enzyme substrate
- DG01638  CYP2A6 substrate
- DG01633  CYP3A/CYP3A4 substrate
- DG02913  CYP3A4 substrate
- Metabolizing enzyme inhibitor
- DG01525  CYP2A6 inhibitor

[Classification]
- Anatomical Therapeutic Chemical (ATC) classification > L ANTINEOPLASTIC AND IMMUNOMODULATING AGENTS > L02 ENDOCRINE THERAPY > L02B HORMONE ANTAGONISTS AND RELATED AGENTS > L02BG Aromatase inhibitors > L02BG04 Letrozole
- USP drug classification > Antineoplastics > Aromatase Inhibitors > Letrozole
- Therapeutic category of drugs in Japan > 2  Agents affecting individual organs > 25  Urogenital and anal organ agents > 252  Genital organ agents > 2529  Others
- Therapeutic category of drugs in Japan > 4  Agents affecting cellular function > 42  Antineoplastics > 429  Miscellaneous > 4291  Other Antitumors
- Drug groups > Antineoplastic > DG01596  Aromatase inhibitor
- Drug groups > Antineoplastic > DG01524  Triazole antineoplastic
- Drug groups > Metabolizing enzyme substrate > DG01638  CYP2A6 substrate
- Drug groups > Metabolizing enzyme substrate > DG01633  CYP3A/CYP3A4 substrate > DG02913  CYP3A4 substrate
- Drug groups > Metabolizing enzyme inhibitor > DG01525  CYP2A6 inhibitor
- Drug classes > Antineoplastic > DG01596  Aromatase inhibitor
- Target-based classification of drugs > Enzymes > Oxidoreductases (EC1) > Cytochrome P450 > CYP19A1 (ARO)
- New drug approvals in Japan [br08318.html] > Drugs with new active ingredients
- Drug metabolizing enzymes and transporters [br08309.html] > Drug metabolizing enzymes
- Pharmacogenomic biomarkers [br08341.html] > Somatic variations in targeted cancer therapies

[Comment]
- Aromatase inhibitor
- Same as: C08163
- Therapeutic category: 2529 4291
- ATC code: L02BG04
- Product: D00964<JP/US>
- Product (mixture): D11068<US>

[Cross-references]
- CAS: 112809-51-5
- PubChem: 7848027
- ChEBI: 6413
- LigandBox: D00964
- J-GLOBAL: J390.644B
